Relations of Homo sapiens SLC29A1 in PhosphoSitePlus, through Pathway Commons

SLC29A1 has its phosphorylation controlled by CSNK2A1 [PMID 17520485, 18669648, 21712546, 23186163, 23312004, 23749302 and 5 more]; PRKCD [PMID 25725289].